serine racemase (EC 5.1.1.18): catalytic mechanism

Serine racemase (SRR) catalyses the PLP-dependent synthesis of D-serine from L-serine (and vice versa. SRR also has dehydratase activity towards both L-serine and D-serine, resulting in pyruvate and ammonia. It is allosterically activated by ATP, by magnesium, and possibly also by other divalent metal cations. The magnesium ion present in the crystal structure is thought to be essential for the structural integrity of the enzymes, and not directly involved in catalysis [PMID:20564571].
Reference protein: Serine racemase, sry1 (O59791) of Schizosaccharomyces pombe (strain 972 / ATCC 24843) (Fission yeast)
Reaction: L-serine zwitterion (CHEBI:33384) => D-serine zwitterion (CHEBI:35247)

Catalytic residues:
- Glu208 (Glu208 in PDB 2zr8 chain A, CATH 3.40.50.1100): metal ligand
- Gly212 (Gly212 in PDB 2zr8 chain A, CATH 3.40.50.1100), main-C: metal ligand
- Asp214 (Asp214 in PDB 2zr8 chain A, CATH 3.40.50.1100): metal ligand
- Ser308 (Ser308 in PDB 2zr8 chain A, CATH 3.40.50.1100): attractive charge-charge interaction, electrostatic stabiliser, hydrogen bond acceptor
- Ser82 (Ser82 in PDB 2zr8 chain A, CATH 3.40.50.1100): electrostatic stabiliser, hydrogen bond acceptor, proton acceptor, proton donor
- Lys57 (Lys57 in PDB 2zr8 chain A, CATH 3.40.50.1100): activator, covalently attached, electron pair acceptor, electron pair donor, hydrogen bond acceptor, hydrogen bond donor, nucleofuge, nucleophile, proton acceptor, proton donor

Mechanism proposal 1 (rating 3 of 3): The neutral amine group of L-serine attacks the imine functionality of the pyridoxal-5-phosphate cofactor, forming a Schiff base precursor. The tetrahedral intermediate collapses, generating the external aldimine, PDD-substrate complex. Lys57 acts as a general base towards the C-alpha of the covalently bound serine, forming a planar sterocentre. Ser82 returns a proton to the serine C-alpha position from the alternative face of the molecule, reversing the previous stereochemistry. The deprotonated Lys57 acts as a nucleophile towards the PDD-serine complex, forming a precursor to the regeneration of the internal aldimine. The tetrahedral intermediate collapses releasing L/D-serine, inverted at the c-alpha relative to the starting material, and the internal aldimine is regenerated.
Step 1. The neutral amine group of L-serine attacks the imine functionality of the pyridoxal-5-phosphate cofactor, forming a Schiff base precursor.
Step 2. The tetrahedral intermediate collapses, generating the external aldimine, PDD-substrate complex.
Step 3. Either Lys57 or Ser82 acts as a general base towards the C-alpha of the covalently bound serine, forming a planar sterocentre [PMID:19640845]. Lys57 shown here in analogy to other PLP-dependent enzymes.
Step 4. Either Lys57 or Ser82 returns a proton to the serine C-alpha position from the alternative face of the molecule, reversing the previous stereochemistry. Ser82 shown as this reaction results in a different steroisomer to the original molecule.
Step 5. Ser82 abstracts a proton from Lys57. The deprotonated Lys57 acts as a nucleophile towards the PLP-serine complex, forming a precursor to the regeneration of the internal aldimine.
Step 6. The tetrahedral intermediate collapses releasing L/D-serine, inverted at the c-alpha relative to the starting material, and the internal aldimine is regenerated.
Chemical components: bimolecular nucleophilic addition, elimination (not covered by the Ingold mechanisms), enzyme-substrate complex formation, native state of cofactor regenerated, overall product formed, native state of enzyme regenerated, enzyme-substrate complex cleavage, intermediate collapse, cofactor used, overall reactant used, schiff base formed, intermediate formation, proton transfer
References: Site-Directed Mutagenesis of Rice Serine Racemase: Evidence That Glu219 and Asp225 Mediate the Effects of Mg2+ on the Activity (PMID:20564571); Crystal Structure of a Homolog of Mammalian Serine Racemase from Schizosaccharomyces pombe (PMID:19640845); Understanding the reaction mechanism and intermediate stabilization in mammalian serine racemase using multiscale quantum-classical simulations. (PMID:25493718); Serine Racemase with Catalytically Active Lysinoalanyl Residue* (PMID:19155267)
